SGO1 (Homo sapiens): relations recorded in PhosphoSitePlus

SGO1 has its phosphorylation controlled by CDK1 [PMID 23242214, 23749302, 24055156, 24719451, 25159151]; NEK2 [PMID 17621308, 18669648, 19276368, 20068231, 20686112, 21983960 and 7 more].
SGO1 has its state changed by CDK1 [PMID 21878504, 21987589, 23242214, 23749302, 24055156, 24719451 and 1 more].